(2E,4Z,5E)-2-hydroxy-7-oxo-(2-oxoethylidene)hepta-2,5-dienoate (cpd34039) in ModelSEED biochemistry

formula C9H7O5, charge -1, mass 195.151; SMILES O=C/C=C(/C=C/C=O)\C=C(\O)C(=O)[O-]; InChIKey SMAGVHUTDOFZAJ-WVQKSCCESA-M

Synonyms: (2E,4Z,5E)-2-hydroxy-7-oxo-(2-oxoethylidene)hepta-2,5-dienoic acid

MetaCyc CPD-18126

Formed in:
- O2 + Caffeyl aldehyde => H+ + (2E,4Z,5E)-2-hydroxy-7-oxo-(2-oxoethylidene)hepta-2,5-dienoate (rxn46312)
Consumed in:
- (2E,4Z,5E)-2-hydroxy-7-oxo-(2-oxoethylidene)hepta-2,5-dienoate => 2-hydroxy-4-[(1E)-3-oxoprop-1-en-1-yl]-2H-pyran-6-carboxylate (rxn44432)